# The IP₃R binding protein released with inositol 1,4,5-trisphosphate (IRBIT) Family (TC 8.A.151)

Transporter Classification Database family. Class 8: Accessory Factors Involved in Transport; subclass 8.A: Auxiliary transport proteins. 1 transport systems.

8.A.151.1.1  IRBIT of 530 aas and 0 TMSs. See Family description for details of its regulatory functions on various channels and carriers.
Example: IRBIT of Homo sapiens
Protein: AHCYL1 (O43865) - S-adenosylhomocysteine hydrolase-like protein 1 - Homo sapiens (Human) - 1 TMS - Endoplasmic reticulum